Organism: Bradyrhizobium sp. (strain ORS 278)

Member: Bifunctional protein GlmU, gene glmU (BRADO3760), UniProt A4YUF4, EC 2.7.7.23, 2.3.1.157
  alpha-D-glucosamine 1-phosphate + acetyl-CoA = N-acetyl-alpha-D-glucosamine 1-phosphate + CoA + H(+) [RHEA:13725]
  N-acetyl-alpha-D-glucosamine 1-phosphate + UTP + H(+) = UDP-N-acetyl-alpha-D-glucosamine + diphosphate [RHEA:13509]
  Cofactors: Mg(2+)
  Location: Cytoplasm
  Function: Catalyzes the last two sequential reactions in the de novo biosynthetic pathway for UDP-N-acetylglucosamine (UDP-GlcNAc). The C-terminal domain catalyzes the transfer of acetyl group from acetyl coenzyme A to glucosamine-1-phosphate (GlcN-1-P) to produce N-acetylglucosamine-1-phosphate (GlcNAc-1-P), which is converted into UDP-GlcNAc by the transfer of uridine 5-monophosphate (from uridine 5-triphosphate), a reaction catalyzed by the N-terminal domain.
  Evidence for the pathway: by sequence model
Member: UDP-3-O-acylglucosamine N-acyltransferase, gene lpxD (BRADO4131), UniProt A4YVF7, EC 2.3.1.191
  a UDP-3-O-[(3R)-3-hydroxyacyl]-alpha-D-glucosamine + a (3R)-hydroxyacyl-[ACP] = a UDP-2-N,3-O-bis[(3R)-3-hydroxyacyl]-alpha-D-glucosamine + holo-[ACP] + H(+) [RHEA:53836]
  Evidence for the pathway: by sequence model

Pathway: LPS lipid A biosynthesis (bacterial outer membrane biogenesis) in Bradyrhizobium sp. (strain ORS 278).
